# Catsper4+Catsperb
Organism: Mus musculus

Ligands in cell-cell communication lists:
1. Progesterone (made or released through Hsd3b1): listed by CellChatDB v2; Progesterone signalling; non-protein signaling